Organism: Proteus mirabilis

Sub-pathway: pyridoxal 5'-phosphate from pyridoxal
Step 1 of 1: Pyridoxal kinase PdxY, gene pdxY, UniProt Q51892, EC 2.7.1.35
  pyridoxal + ATP = pyridoxal 5'-phosphate + ADP + H(+) [RHEA:10224]
  Cofactors: Mg(2+)
  Function: Pyridoxal kinase involved in the salvage pathway of pyridoxal 5'-phosphate (PLP). Catalyzes the phosphorylation of pyridoxal to PLP.
  Evidence for the pathway: by sequence model

Pathway: pyridoxal 5'-phosphate salvage (cofactor metabolism) in Proteus mirabilis.
